D-alanine biosynthesis in Cereibacter sphaeroides (strain ATCC 17025 / ATH 2.4.3) (Rhodobacter sphaeroides)

Class: Amino-acid biosynthesis

Sub-pathway: D-alanine from L-alanine
Step 1 of 1: Alanine racemase, gene alr (Rsph17025_1068), UniProt A4WRF5, EC 5.1.1.1
  L-alanine = D-alanine [RHEA:20249]
  Cofactors: pyridoxal 5'-phosphate
  Evidence for the pathway: by sequence model
